HDV sensing and interferon response
Hepatitis D Virus Pathogenesis: A Sense of Complications. Yann Haennel, et al. Viruses. 2026 Mar;18(3). PMC13030780, F1

HDV sensing and interferon response. HDV enters hepatocytes by binding to heparan sulfate proteoglycans (HSPGs), followed by entry via the sodium/taurocholate co-transporting polypeptide (NTCP). After internalization, the ribonucleoprotein (RNP) is recognized by melanoma differentiation-associated protein 5 (MDA5) and laboratory of genetics and physiology 2 (LGP2). The caspase activation and recruitment domains (CARD1 and CARD2) of MDA5 mediate the recruitment of the mitochondrial antiviral signaling protein (MAVS) to initiate signal transduction that activates IFN regulatory factor 3/7 (IRF3/7) and nuclear factor-κB (NF-κB). These transcription factors translocate to the nucleus and induce the transcription of IFN-β and IFN-λ. Secreted IFNs then bind to their receptors in an autocrine and paracrine manner to activate JAK/STAT signaling. This pathway leads to the nuclear translocation of the interferon-stimulated gene factor 3 (ISGF3), which binds to interferon-stimulated response elements (ISREs) to initiate interferon-stimulated genes (ISGs) transcription. Figure created in BioRender. Lupberger, J. (2026) https://BioRender.com/7izhn5f

Candidate Homo sapiens genes, from OCR of the figure and alias matching: IFNLR1, IL10RB, IFNAR1, IFNAR2, JAK1, TYK2, STAT2, STAT1, IRF9, MAVS, IRF3, IRF7
